[Ile5,Trp23]PTHrP-(4-36) (human)
Type: peptide

Targets:
- PTH1 receptor [PTH1R] (agonist, full agonist; pIC50 7.4; human; PMID 10537121)
- PTH2 receptor [PTH2R] (agonist, full agonist; pIC50 6.8; human; PMID 10537121)